ENPEP
Organism: Homo sapiens
Protein name: Glutamyl aminopeptidase

Ligands in cell-cell communication lists:
1. AGT (Angiotensinogen): listed by CellTalkDB, LIANA consensus, LRdb; PMID 29900035
2. SLITRK1 (SLIT and NTRK-like protein 1): listed by Cellinker (via LIANA), LIANA consensus, NicheNet v2